Olfr357 (MGI:MGI:3030191)
GO-CAM causal activity model. Organism: Mus musculus.

Annotated activities:
- Or1q1 acts causally upstream of or within G protein-coupled receptor signaling pathway [PMID 14611657]
- Or1q1 acts causally upstream of or within sensory perception of smell [PMID 14611657]
- Or1q1 has olfactory receptor activity [PMID 14611657]
Other statements:
- Or1q1 (located in membrane) [PMID 14611657]